Pathway: L-rhamnose degradation
Organism: Escherichia coli O8 (strain IAI1)

Class: Carbohydrate degradation

Sub-pathway: glycerone phosphate from L-rhamnose
Step 1 of 3: L-rhamnose isomerase, gene rhaA (ECIAI1_4108), UniProt B7M6V5, EC 5.3.1.14
  L-rhamnopyranose = L-rhamnulose [RHEA:23160]
  Cofactors: Mn(2+)
  Location: Cytoplasm
  Evidence for the pathway: by sequence model
Step 2 of 3: Rhamnulokinase, gene rhaB (ECIAI1_4109), UniProt B7M6V6, EC 2.7.1.5
  L-rhamnulose + ATP = L-rhamnulose 1-phosphate + ADP + H(+) [RHEA:20117]
  Cofactors: Mg(2+)
  Function: Involved in the catabolism of L-rhamnose (6-deoxy-L-mannose). Catalyzes the transfer of the gamma-phosphate group from ATP to the 1-hydroxyl group of L-rhamnulose to yield L-rhamnulose 1-phosphate.
  Evidence for the pathway: by sequence model
Step 3 of 3: Rhamnulose-1-phosphate aldolase, gene rhaD (ECIAI1_4107), UniProt B7M6V4, EC 4.1.2.19
  L-rhamnulose 1-phosphate = (S)-lactaldehyde + dihydroxyacetone phosphate [RHEA:19689]
  Cofactors: Zn(2+)
  Location: Cytoplasm
  Function: Catalyzes the reversible cleavage of L-rhamnulose-1-phosphate to dihydroxyacetone phosphate (DHAP) and L-lactaldehyde.
  Evidence for the pathway: by sequence model
